SVF1 (SGD:S000002754)
Organism: Saccharomyces cerevisiae S288C
Type: Gene Ontology causal activity model

Annotated activities:
- SVF1 acts in cellular response to oxidative stress [PMID 16034825]
Other statements:
- SVF1 (located in cytoplasm) [PMID 14562095]
- SVF1 (located in nucleus) [PMID 14562095]